Genome-Wide Association Study for Tolerance to Paratuberculosis Identifies Candidate Genes Involved in DNA Packaging, DNA Damage Repair, Innate Immunity, and Pathogen Persistence
A Genome-Wide Association Study for Tolerance to Paratuberculosis Identifies Candidate Genes Involved in DNA Packaging, DNA Damage Repair, Innate Immunity, and Pathogen Persistence. María Canive, et al. Front Immunol. 2022;13:820965. PMC9019162, F3

Schematic diagram illustrating the identified PTB-tolerance mechanisms. Candidate genes involved in DNA packaging, TNF signaling pathway, and toxoplasmosis were associated with the PTB tolerant individuals. These mechanisms play conserved and important roles in disease tolerance.

Text mining of the figure suggests these Homo sapiens genes: PRM2, PRM3, PRM1, TNP2, TNF, CASP7, CREB5, TRAF5, CHUK, SOCS1, CIITA, TGFB2, ERCC1
